Ortholog: ubiquitin carboxyl-terminal hydrolase 47
KEGG ortholog K11857
Symbol: USP47
EC: 3.4.19.12

[Functional classification]
* Enzymes > 3. Hydrolases > 3.4  Acting on peptide bonds (peptidases) > 3.4.19  Omega peptidases > 3.4.19.12  ubiquitinyl hydrolase 1
* Peptidases > Cysteine Peptidases > Family C19: ubiquitin-specific protease family
* Ubiquitin system > Deubiquitinating enzyme (DUB) > Ubiquitin-specific proteases (UBPs) > UBP/USP

[Genes in model organisms]
* Homo sapiens (human): USP47
* Mus musculus (house mouse): Usp47
* Drosophila melanogaster (fruit fly): Usp47
* Caenorhabditis elegans (nematode): T05H10.1
* Rattus norvegicus (rat): Usp47

[Cross-references]
* GO:

[References]
* Peschiaroli A et al. The ubiquitin-specific protease USP47 is a novel beta-TRCP interactor regulating cell survival. Oncogene 29:1384-93 (2010) doi:10.1038/onc.2009.430
